Organism: Bacillus pumilus (strain SAFR-032)

Sub-pathway: XMP from xanthine
Step 1 of 1: Xanthine phosphoribosyltransferase, gene xpt (BPUM_1944), UniProt A8FEE7, EC 2.4.2.22
  XMP + diphosphate = xanthine + 5-phospho-alpha-D-ribose 1-diphosphate [RHEA:10800]
  Location: Cytoplasm
  Function: Converts the preformed base xanthine, a product of nucleic acid breakdown, to xanthosine 5'-monophosphate (XMP), so it can be reused for RNA or DNA synthesis.
  Evidence for the pathway: by sequence model

Pathway: XMP biosynthesis via salvage pathway (purine metabolism) in Bacillus pumilus (strain SAFR-032).
